Organism: Gallus gallus
Source: miRTarBase
Content: experimentally tested microRNA to target interactions; genes are those of the organism named

Repressed targets with strong evidence (1):
- KLF11 (Kruppel like factor 11): Luciferase reporter assay; PMID 20103699

microRNA: gga-miR-10a-5p
